Organism: Neisseria meningitidis serogroup A / serotype 4A (strain DSM 15465 / Z2491)

Sub-pathway: 5-aminolevulinate from L-glutamyl-tRNA(Glu)
Step 1 of 2: Glutamyl-tRNA reductase, gene hemA (NMA0760), UniProt P0A0T7, EC 1.2.1.70
  (S)-4-amino-5-oxopentanoate + tRNA(Glu) + NADP(+) = L-glutamyl-tRNA(Glu) + NADPH + H(+) [RHEA:12344]
  Evidence for the pathway: by sequence model
Step 2 of 2: Glutamate-1-semialdehyde 2,1-aminomutase, gene hemL (NMA0592), UniProt Q9JW10, EC 5.4.3.8
  (S)-4-amino-5-oxopentanoate = 5-aminolevulinate [RHEA:14265]
  Cofactors: pyridoxal 5'-phosphate
  Location: Cytoplasm
  Evidence for the pathway: by sequence model

Sub-pathway: coproporphyrinogen-III from 5-aminolevulinate
Step 2 of 4: Porphobilinogen deaminase, gene hemC (NMA0718), UniProt Q9JVS4, EC 2.5.1.61
  4 porphobilinogen + H2O = hydroxymethylbilane + 4 NH4(+) [RHEA:13185]
  Cofactors: dipyrromethane
Step 4 of 4: Uroporphyrinogen decarboxylase, gene hemE (NMA0991), UniProt Q9JV52, EC 4.1.1.37
  uroporphyrinogen III + 4 H(+) = coproporphyrinogen III + 4 CO2 [RHEA:19865]
  Location: Cytoplasm
  Function: Catalyzes the decarboxylation of four acetate groups of uroporphyrinogen-III to yield coproporphyrinogen-III.
  Evidence for the pathway: by sequence model

Pathway: protoporphyrin-IX biosynthesis (porphyrin-containing compound metabolism) in Neisseria meningitidis serogroup A / serotype 4A (strain DSM 15465 / Z2491).
